MNXR181451: alcohol dehydrogenase [NAD(P)+]

Reaction: NADH + 5-hexacosenal = hexacosan-1-ol + NAD(+)
Not balanced or not checked.
EC numbers: 1.1.1.71 (alcohol dehydrogenase [NAD(P)(+)])

The same reaction in each source database:
- ModelSEED rxn36122 (alcohol dehydrogenase [NAD(P)+]; ALCOHOL-DEHYDROGENASE-NADP+-RXN.c.metaexp.CPD-7871_CPD-7912_NAD_NADH; alcohol dehydrogenase [NAD(P)]; alcohol:NAD(P)+ oxidoreductase; aldehyde reductase (NADPH/NADH); retinal reductase): NAD + 1-Hexacosanol = NADH + 3 H+ + 5-hexacosenal
